Organism: Acholeplasma laidlawii (strain PG-8A)

Sub-pathway: D-glyceraldehyde 3-phosphate and acetaldehyde from 2-deoxy-alpha-D-ribose 1-phosphate
Step 1 of 2: Phosphopentomutase, gene deoB (ACL_0680), UniProt A9NG16, EC 5.4.2.7
  2-deoxy-alpha-D-ribose 1-phosphate = 2-deoxy-D-ribose 5-phosphate [RHEA:27658]
  alpha-D-ribose 1-phosphate = D-ribose 5-phosphate [RHEA:18793]
  Cofactors: Mn(2+)
  Location: Cytoplasm
  Function: Isomerase that catalyzes the conversion of deoxy-ribose 1-phosphate (dRib-1-P) and ribose 1-phosphate (Rib-1-P) to deoxy-ribose 5-phosphate (dRib-5-P) and ribose 5-phosphate (Rib-5-P), respectively.
  Evidence for the pathway: by sequence model
Step 2 of 2: Deoxyribose-phosphate aldolase, gene deoC (ACL_0699), UniProt A9NG35, EC 4.1.2.4
  2-deoxy-D-ribose 5-phosphate = D-glyceraldehyde 3-phosphate + acetaldehyde [RHEA:12821]
  Location: Cytoplasm
  Function: Catalyzes a reversible aldol reaction between acetaldehyde and D-glyceraldehyde 3-phosphate to generate 2-deoxy-D-ribose 5-phosphate.
  Evidence for the pathway: by sequence model

Pathway: 2-deoxy-D-ribose 1-phosphate degradation (carbohydrate degradation) in Acholeplasma laidlawii (strain PG-8A).
